Reaction: H2O + Isoprimeverose <-> hydrolyzed Isoprimeverose (SABIO-RK)
MetaNetX Reaction: MNXR172529

Bacteroides ovatus: alpha-D-xyloside xylohydrolase (EC 3.2.1.177), BACOVA_02646 (A7LXT0). Source: A discrete genetic locus confers xyloglucan metabolism in select human gut Bacteroidetes (PMID 24463512).
  - H2O + Isoprimeverose => hydrolyzed Isoprimeverose; rate law Michaelis-Menten; recombinant; pH 7.6, 37 °C; kcat 1.78 ± 0.21 s^-1, Km(Isoprimeverose) 0.0381 ± 0.0071 M, kcat/Km(Isoprimeverose) 47 M^-1 s^-1, concentration(unknown compound) 2e-07 to 2e-06 M, concentration(Isoprimeverose) 0 to 0.04 M